Pathway figure: Metabolic pathway of tetrapyrrole biosynthesis in plants
Paper: Evidence for a Contribution of ALA Synthesis to Plastid-To-Nucleus Signaling. Olaf Czarnecki, et al. Front Plant Sci. 2012;3:236. PMC3483025, F1
Possible Homo sapiens genes, matched automatically to the figure's text: FECH, PPOX, CPO, UROD, UROS, POR

Caption: Metabolic pathway of tetrapyrrole biosynthesis in plants. The color code comprise the five sections of the tetrapyrrole biosynthetic pathway: ALA synthesis purple, porphyrin synthesis blue, the Fe branch red, Mg branch green, siroheme synthesis yellow. The universal precursor of all tetrapyrroles 5-aminolevulinic acid (ALA) is synthesized from glutamate via a three-step reaction. ALA is further metabolized to protoporphyrin IX before the pathway branches into heme (and phytochromobilin) and chlorophyll biosynthesis. The ratio of chlorophyll a and b is balanced in the chlorophyll cycle. The end products of the pathway are underlined. Mutants of tetrapyrrole biosynthetic enzymes that play a role in plastid-to-nucleus signaling and inhibitors of certain enzymatic steps are shown. ALAD, ALA dehydratase; CAO, Chl a oxygenase; CBR, chlorophyll b reductase; ChlS, chlorophyll synthase; CPO, coproporphyrinogen III oxidase; DVR, divinyl protochlorophyllide reductase; FeCh, Fe chelatase; FLU, flourescent; GluRS, glutamyl-tRNA synthetase; GluTR, glutamyl-tRNA reductase; GluTRBP, GluTR binding protein; GSAT, glutamate-1-semialdehyde aminotransferase; HBS, hydroxymethylbilane synthase; HCAR, 7-hydroxymethyl chlorophyll a reductase; HO, heme oxygenase; MgCh, Mg chelatase; MTF, Mg protoporphyrin IX methyltransferase; PBS, phytochromobilin synthase; POR, light dependent NADPH-protochlorophyllide oxidoreductase; PPOX, protoporphyrinogen IX oxidase; UROD, uroporphyrinogen III decarboxylase; UROM, uroporphyrinogen III methyltransferase; UROS, uroporphyrinogen III synthase.
